Lipoprotein biosynthesis (diacylglyceryl transfer) in Azotobacter vinelandii (strain DJ / ATCC BAA-1303)

Class: Protein modification

Member: Phosphatidylglycerol--prolipoprotein diacylglyceryl transferase, gene lgt (Avin_48180), UniProt C1DK17, EC 2.5.1.145
  L-cysteinyl-[prolipoprotein] + a 1,2-diacyl-sn-glycero-3-phospho-(1'-sn-glycerol) = an S-1,2-diacyl-sn-glyceryl-L-cysteinyl-[prolipoprotein] + sn-glycerol 1-phosphate + H(+) [RHEA:56712]
  Location: Cell inner membrane; Multi-pass membrane protein
  Evidence for the pathway: by sequence model
